MNXR130411: histidine ammonia-lyase

Reaction: 4-Fluorohistidine = 4-Fluorourocanate + NH4(+)
Not balanced or not checked.
Compounds:
- 4-Fluorohistidine (MNXM166364; sabiorkM:26395)
- 4-Fluorourocanate (MNXM166367; sabiorkM:26394)
- NH4(+) (MNXM729302; chebi:28938), H4N, charge 1, SMILES [H][N+]([H])([H])[H]
EC numbers: 4.3.1.3 (histidine ammonia-lyase)

The same reaction in each source database:
- SABIO-RK 11320: 4-Fluorohistidine = NH3 + 4-Fluorourocanate
